Reaction: ATP + Glycine + gamma-L-Glutamyl-L-cysteine <-> ADP + Phosphate + Reduced glutathione (SABIO-RK)

Pasteurella multocida: glutathione synthase (EC 6.3.2.3), gshAB (Q9CM00). Source: Characterization of the Bifunctional gamma-Glutamate-cysteine Ligase/Glutathione Synthetase (GshF) of Pasteurella multocida (PMID 16339152).
  gamma-L-Glutamyl-L-cysteine + Glycine + ATP => ADP + Reduced glutathione + Phosphate; recombinant; pH 8.2, 25 °C; concentration(ATP) 0 to 0.005 M, kcat 26.5 ± 3 s^-1, kcat 26.9 ± 2.6 s^-1, kcat/Km(Glycine) 448 M^-1 s^-1, Km(gamma-L-Glutamyl-L-cysteine) 9e-05 ± 9e-06 M, kcat/Km(ATP) 5e+04 M^-1 s^-1, kcat 36.3 ± 5.2 s^-1, kcat/Km(gamma-L-Glutamyl-L-cysteine) 2.74e+05 M^-1 s^-1, Km(Glycine) 0.081 ± 0.0123 M, concentration(gamma-L-Glutamyl-L-cysteine) 0 to 0.2 M, Km(ATP) 0.00053 ± 6.5e-05 M, concentration(Glycine) 0 to 0.001 M
Streptococcus agalactiae: glutathione synthase (EC 6.3.2.3), gshAB (Q8DXM9). Source: Glutathione Synthesis in Streptococcus agalactiae (PMID 15642737).
  gamma-L-Glutamyl-L-cysteine + Glycine + ATP => Phosphate + ADP + Reduced glutathione; recombinant; pH 8.4, 37 °C; concentration(gamma-L-Glutamyl-L-cysteine) 0.025 M, Km(Glycine) 0.0063 ± 0.0007 M, Vmax 0.03972 ± 0.0011 katal g^-1, Km(gamma-L-Glutamyl-L-cysteine) 0.0059 ± 0.0005 M, concentration(ATP) 0.01 M, concentration(Glycine) 0.025 M, Km(ATP) 0.00042 ± 4.9e-05 M